N-Acetyl-L-idosamine
KEGG compound C21052
Also called: 2-Acetamido-2-deoxy-L-idopyranose

## Properties
- Formula: C8H15NO6
- Exact mass: 221.0899
- Mol weight: 221.21

## Cross-references
- PubChem: 254816277
- ChEBI: 182168
- PDB-CCD: HSQ[PDBj]
